Pathway figure: PlexinA1 activation induced by B2-AR promotes epithelial-mesenchymal transition through JAK-STAT3 signaling in human gastric cancer cells
Paper: PlexinA1 activation induced by β2-AR promotes epithelial-mesenchymal transition through JAK-STAT3 signaling in human gastric cancer cells. Ying Liu, et al. J Cancer. 2022;13(7):2258-2270. PMC9066200, F7
Text mining of the figure suggests these Homo sapiens genes: ADRB2, JAK1, JAK2, JAK3, TYK2, STAT3, PLXNA1, ITK, SLC22A3, POMC

Caption: Schematic diagram of the β2-AR-PlexinA1-JAK/STAT3 pathway. The schematic diagram summarizes the results of this study. Our research showed that chronic stress-related hormones are related to the occurrence of EMT in gastric cancer. According to our observations, chronic stress then triggers the HPA (hypothalamus-pituitary-adrenal) axis to promote the release of catecholamine hormones. These β2-AR agonists not only recognize β2-AR but also activate the transmembrane protein PlexinA1. β2-AR interacts with PlexinA1 and subsequently promotes the downstream JAK-STAT3 signaling pathway. The JAK-STAT3 signaling pathway mediates the phenotypic transition of gastric cancer cells to EMT and subsequently stimulates the undesirable progression of human gastric cancer.
